Possible Homo sapiens genes, matched automatically to the figure's text: TLR4, MYD88, IRAK4, IRAK1, TRAF6, TAB2, TAB1, MKKS, DROSHA, DGCR8

Caption: Intricate network of TLR signaling and miRNAs. Upon specific microbial recognition, TLR recruit adaptor proteins and activate downstream signaling cascades that activate NF-κB signaling pathway and MAPK signaling pathway. This activation induces the expression of inflammatory mediators and miRNA genes. After stimulation, pri-miRNAs are transcribed by RNA polymerase II and cropped into pre-miRNAs. Pre-miRNAs are actively transported to the cytoplasm by exportin-5 where they are cleaved by the enzyme, Dicer, to form mature miRNAs. miRNAs have been shown to regulate multistep of TLR signaling indicated by dotted line. AP-1, activator protein-1; IKK, IkappaB kinase; IRAK, IL-1 receptor-associated kinase 1; KSRP, KH-type splicing regulatory protein; miRNAs, microRNAs; MKK, mitogen-activated protein kinase (MAPK) kinase; MyD88, myeloid differentiation primary response gene 88; RISC, RNA-induced silencing complex; TAB1, transforming growth factor activated kinase-1-binding protein 1; TAK1, transforming growth factor activated kinase-1; TLR, Toll-like receptor; TRAF, TNF receptor-associated factor; TRBP, TAR RNA-binding protein.
Paper: MicroRNA regulation of innate immune responses in epithelial cells. Rui Zhou, et al. Cell Mol Immunol. 2011 Sep;8(5):371-379. PMC4012889, Figure 1
Pathway figure: Intricate network of TLR signaling and miRNAs
